Drug group: Imipraminoxide
KEGG drug group DG01542

## Class
* Neuropsychiatric agent
* DG01728  Tricyclic antidepressant

## Members
* D07334  Imipraminoxide (INN)
* D08072  Imipraminoxide hydrochloride
